Organism: Homo sapiens
Source: CollecTRI2
Regulator class: DNA-binding transcription factor
Content: signed links from curated resources and from text mining of abstracts (ExTRI2); counts in brackets are statements of an increase or a decrease

Activated targets (39):
- EN1 (engrailed homeobox 1): ExTRI2; PMID 29163030
- TH (tyrosine hydroxylase): ExTRI2; PMID 29163030
- KISS1 (KiSS-1 metastasis suppressor): ExTRI2; PMID 21771727
- HSF2 (heat shock transcription factor 2): ExTRI2; PMID 12527426
- FN1 (fibronectin 1): ExTRI2 (4 up, 0 down); PMID 26068592, 22130667, 23386606
- MAGT1 (magnesium transporter 1): ExTRI2 (3 up, 0 down); PMID 35069871
- NFAT5 (nuclear factor of activated T cells 5): ExTRI2; PMID 34956475
- TAS1R1 (taste 1 receptor member 1): ExTRI2 (2 up, 0 down); PMID 34492379
- SOX13 (SRY-box transcription factor 13): ExTRI2; PMID 29222418
- AKT1 (AKT serine/threonine kinase 1): ExTRI2; PMID 30982999
- SMARCC1 (SWI/SNF related BAF chromatin remodeling complex subunit C1): ExTRI2 (3 up, 0 down); PMID 15016815, 16341126
- CD3E (CD3 epsilon subunit of T-cell receptor complex): ExTRI2; PMID 21061441
- SNHG1 (small nucleolar RNA host gene 1): ExTRI2; PMID 31692066
- CXCR4 (C-X-C motif chemokine receptor 4): ExTRI2 (3 up, 0 down); PMID 31534521, 37067645
- LOX (lysyl oxidase): ExTRI2; PMID 26068592
- UBASH3B (ubiquitin associated and SH3 domain containing B): ExTRI2; PMID 30982999
- CTNNB1 (catenin beta 1): ExTRI2; PMID 30982999
- SOX4 (SRY-box transcription factor 4): ExTRI2; PMID 29222418
- NOTCH3 (notch receptor 3): SIGNOR (2 up, 0 down); PMID 22577461
- PTCRA (pre T cell antigen receptor alpha): ExTRI2, SIGNOR (5 up, 1 down); PMID 22577461, 11248806, 12566462, 11581319, 11490000, 21061441
- IL17A (interleukin 17A): ExTRI2; PMID 24064669
- TRAJ60 (T cell receptor alpha joining 60 (pseudogene)): ExTRI2 (2 up, 0 down); PMID 11490000, 9796921
- CASC15 (cancer susceptibility 15): ExTRI2 (2 up, 0 down); PMID 37680149
- TGFB2 (transforming growth factor beta 2): ExTRI2; PMID 37760480
- LEP (leptin): ExTRI2; PMID 18842781
- LMX1A (LIM homeobox transcription factor 1 alpha): ExTRI2; PMID 29163030
- CRP (C-reactive protein): ExTRI2; PMID 18842781
- IGLL1 (immunoglobulin lambda like polypeptide 1): ExTRI2; PMID 10779354
- MPO (myeloperoxidase): ExTRI2; PMID 18842781
- NR4A2 (nuclear receptor subfamily 4 group A member 2): ExTRI2; PMID 29163030
- NANOG (Nanog homeobox): ExTRI2; PMID 28803914
- NEUROD1 (neuronal differentiation 1): ExTRI2; PMID 10366743
- RORC (RAR related orphan receptor C): ExTRI2; PMID 29222418
- CD4 (CD4 molecule): ExTRI2, NTNU Curated (2 up, 0 down); PMID 15189737, 8355705, 10508188, 10477603
- TRBV20OR9-2 (T cell receptor beta variable 20/OR9-2 (non-functional)): ExTRI2 (4 up, 0 down); PMID 17442955, 11588043
- TRIB2 (tribbles pseudokinase 2): ExTRI2, NTNU Curated; PMID 22897851
- CCND1 (cyclin D1): ExTRI2; PMID 30982999
- IKZF1 (IKAROS family zinc finger 1): ExTRI2; PMID 21115673
- NOTCH1 (notch receptor 1): ExTRI2 (3 up, 0 down); PMID 32119078, 21115673, 28514688

Repressed targets (19):
- CBFA2T3 (CBFA2/RUNX1 partner transcriptional co-repressor 3): ExTRI2; PMID 16407974
- CCNE1 (cyclin E1): ExTRI2; PMID 30733679
- CDH1 (cadherin 1): ExTRI2, TRRUST (1 up, 9 down); PMID 22130667, 17202424, 23386606
- CDH5 (cadherin 5): ExTRI2; PMID 29435158
- CEBPA (CCAAT enhancer binding protein alpha): ExTRI2; PMID 21115673
- GATA3 (GATA binding protein 3): ExTRI2; PMID 21189289
- GJA1 (gap junction protein alpha 1): ExTRI2 (0 up, 3 down); PMID 22130667, 23386606
- GJB2 (gap junction protein beta 2): ExTRI2 (0 up, 3 down); PMID 22130667, 23386606
- ID2 (inhibitor of DNA binding 2): ExTRI2; PMID 21189289
- IGKV4-1 (immunoglobulin kappa variable 4-1): ExTRI2; PMID 16260616
- LPAR1 (lysophosphatidic acid receptor 1): ExTRI2; PMID 30622227
- MYH6 (myosin heavy chain 6): ExTRI2; PMID 16026538
- PAX5 (paired box 5): ExTRI2 (0 up, 2 down); PMID 20826759
- POSTN (periostin): ExTRI2; PMID 37507199
- SMAD1 (SMAD family member 1): ExTRI2; PMID 27574032
- SOX2 (SRY-box transcription factor 2): ExTRI2; PMID 28803914
- TCF3 (transcription factor 3): ExTRI2 (1 up, 1 down); PMID 9584174, 1312219, 8649400, 20826759
- VGF (VGF nerve growth factor inducible): ExTRI2; PMID 11755530
- WNT5A (Wnt family member 5A): ExTRI2; PMID 31929186

Targets with no sign in the literature, given a positive sign by the database's default rules (16):
- BASP1 (brain abundant membrane attached signal protein 1): ExTRI2; PMID 32351715
- CSF1 (colony stimulating factor 1): ExTRI2; PMID 36377508
- CYP1A2 (cytochrome P450 family 1 subfamily A member 2): ExTRI2; PMID 32118505
- EMX2OS (EMX2 opposite strand/antisense RNA): ExTRI2; PMID 32801740
- FOS (Fos proto-oncogene, AP-1 transcription factor subunit): ExTRI2; PMID 8547224
- FOXH1 (forkhead box H1): ExTRI2; PMID 21828274
- GHR (growth hormone receptor): ExTRI2; PMID 34074802
- LCK (LCK proto-oncogene, Src family tyrosine kinase): ExTRI2; PMID 9032329
- LEFTY1 (left-right determination factor 1): Pavlidis2021; PMID 21828274
- RAG1 (recombination activating 1): ExTRI2; PMID 28514688
- RAG2 (recombination activating 2): ExTRI2; PMID 28514688
- RUNX2 (RUNX family transcription factor 2): ExTRI2; PMID 33058301
- TAC1 (tachykinin precursor 1): ExTRI2; PMID 7651619
- TERT (telomerase reverse transcriptase): ExTRI2; PMID 12044867
- TRDC (T cell receptor delta constant): ExTRI2; PMID 11588043
- WNT16 (Wnt family member 16): ExTRI2; PMID 33058301

Regulator: TCF12 (transcription factor 12)
